L-valine biosynthesis

6 reactions in ModelSEED biochemistry, ordered through shared intermediates.

1. L-Valine:2-oxoglutarate aminotransferase (rxn00903): 2-Oxoglutarate + L-Valine <=> L-Glutamate + 3-Methyl-2-oxobutanoate. EC 2.6.1.42, 2.6.1.6
2. pyruvate:pyruvate acetaldehydetransferase (decarboxylating) (rxn15021): 2 Pyruvate + H+ => CO2 + (S)-2-Acetolactate. EC 2.2.1.6, 4.1.3.18
3. (R)-2,3-Dihydroxy-3-methylbutanoate:NADP+ oxidoreductase (isomerizing) (rxn15466): NADP + (R)-2,3-Dihydroxy-3-methylbutanoate <=> NADPH + H+ + (S)-2-Acetolactate. EC 1.1.1.86; dG'0 6.4 +/- 0.3 kcal/mol (eQuilibrator)
4. acetohydroxy acid reductoisomerase (rxn19027): NADP + DIOH-ISOVALERATE <=> NADPH + H+ + (S)-2-Acetolactate. EC 1.1.1.86; dG'0 6.4 +/- 0.3 kcal/mol (eQuilibrator)
5. (R)-2,3-Dihydroxy-3-methylbutanoate hydro-lyase (rxn15467): (R)-2,3-Dihydroxy-3-methylbutanoate => H2O + 3-Methyl-2-oxobutanoate. EC 4.2.1.9; dG'0 -6.8 +/- 0.4 kcal/mol (eQuilibrator)
6. alpha,beta-dihydroxyisovalerate dehydratase (rxn19544): DIOH-ISOVALERATE => H2O + 3-Methyl-2-oxobutanoate. EC 4.2.1.9; dG'0 -6.8 +/- 0.4 kcal/mol (eQuilibrator)

Classes: Proteinogenic Amino Acid Biosynthesis; Amino Acid Biosynthesis

Contained in: superpathway of branched chain amino acid biosynthesis